ZNF584 (Homo sapiens): relations recorded in Comparative Toxicogenomics Database
Gene-to-gene relations here were derived automatically, often by joining two papers through a shared chemical. They need not mean that one gene acts on the other.

ZNF584 is affected by CGP 52608 [PMID 28238834]; amiodarone [PMID 19774075]; benzo[a]pyrene [PMID 27901495]; doxorubicin [PMID 29803840]; methotrexate [PMID 24449571]; methyl methanesulfonate [PMID 23649840]; urethane [PMID 28818685]; valproic acid [PMID 25979313].
ZNF584 is in a complex with RORA.